Reaction: L-threonine [side 1] + Na(+) [side 2] + L-isoleucine [side 2] = L-threonine [side 2] + Na(+) [side 1] + L-isoleucine [side 1]
Mass and charge balanced. Transport between compartments.
Compounds:
- L-threonine (MNXM142; chebi:57926), C4H9NO3, charge 0, SMILES C[C@@H](O)[C@H]([NH3+])C(=O)[O-]
- Na(+) (MNXM27; chebi:29101), Na, charge 1, SMILES [Na+]
- L-isoleucine (MNXM728337; chebi:58045), C6H13NO2, charge 0, SMILES CC[C@H](C)[C@H]([NH3+])C(=O)[O-]

The same reaction in each source database:
- BiGG: L-Isoleucine [cytosol] + Sodium [cytosol] + L-Threonine [extracellular] = L-Threonine [cytosol] + L-Isoleucine [extracellular] + Sodium [extracellular]
- VMH: Sodium [extracellular] + L-threonine [cytosol] + L-isoleucine [extracellular] => Sodium [cytosol] + L-threonine [extracellular] + L-isoleucine [cytosol]

Names: Y+LAT2 Utilized transport

Source identifiers: BiGG r1910, VMH r1910
MetaNetX MNXR105822
